Variant: ATP2A1 mutation
KEGG variant 487v1, Homo sapiens
Type: Loss of function
Gene: ATP2A1  sarcoplasmic/endoplasmic reticulum calcium ATPase 1 isoform b

Variations:
mutations; OmimVar: 108730

Networks:
Calcium signaling (nt06528)

Diseases:
Brody myopathy (H01129)

References:
Molenaar JP et al. Clinical, morphological and genetic characterization of Brody disease: an international study of 40 patients. Brain 143:452-466 (2020) doi:10.1093/brain/awz410
